# Collectin-46 (gene CL46, UniProt Q8MHZ9, BMDBP01901)

Organism: Bos taurus
Type: enzyme
General function: Carbohydrate transport and metabolism

## Associated metabolites
D-Mannose; Calcium